Possible Homo sapiens genes, matched automatically to the figure's text: NCOA4, SLC7A11, ATG5, ATG7, G6PD, PGD, HSPB1, IREB2, CISD1, GPX4, LPCAT3, ADA, ACSL4
Possible Mus musculus genes, matched automatically to the figure's text: Ncoa4, Slc7a11, Atg5, Atg7, Pgd, Hspb1, Ireb2, Cisd1, Gpx4, Lpcat3, Ada, Acsl4

Caption: Metabolic pathways affecting ferroptosis. The brown box contains three currently known pathways: Lipid Oxidation Metabolism、Glutathione Metabolic Pathway、Iron Metabolic Pathway and some related mechanisms of action. Several pharmacological inducer have been shown to induce ferroptosis (eg erastin、RSL3). A variety of ferroptosis inhibitors inhibit iron death from various pathways (eg Fer-1、lip-1、BP、DFO). AA, Arachidonic acid; ACSL4, Acyl-CoA synthetase long-chain family member 4; AKR1C1-3, Aldo-keto reductase family 1 member C1-3; Atg5, autophagy-related 5; Atg7, autophagy-related 7; CISD1, CDGSH iron domain 1; Cys, cysteine; Cys2, cystine; DFO, Deferoxamine; DMT1, Divalent metal transporter 1; Fer-1, Ferrostatin-1; Glu, Glutamate; Gly, glycine; GPX4, Glutathione peroxidase 4; G6PD, Glucose-6-phosphate dehydrogenase; GSH, Glutathione; GSSH, Glutathione disulfide; IREB2, Iron-responsive element-binding protein 2; Lip-1, Liproxstatin-1; LOX, Lipoxygenase; LPCAT3, Lysophosphatidylcholine acyltransferase 3; NADPH, Nicotinamide adenine dinucleotide phosphate; NRF2, Nuclear factor erythroid 2-related factor 2; PE, Phosphatidylethanolamine; PGD, 6-Phosphogluconate dehydrogenase; PKC, Protein kinase C; RSL3, Ras-selective lethal small molecules 3; SLC7A11, Solute carrier family 7 member 11.
Paper: Ferroptosis and Its Potential Role in Human Diseases. Chu Han, et al. Front Pharmacol. 2020;11:239. PMC7090218, F2
Pathway figure: Metabolic pathways affecting ferroptosis
